# Rab27a-Mlph-Myo5a complex

Organism: Mus musculus
Source: CORUM
Purification: coimmunoprecipitation; two hybrid
Reference: PMID 11980908

The melanophilin interacts with Rab27a and myosin Va on melanosomes in melanocytes. The melanophilin can associate simultaneously with activated Rab27a and myosin Va via distinct regions, and serve as a linker between these proteins (PMID:11980908).

Subunits (3):
- Myo5a (myosin VA): Unconventional myosin-Va
- Mlph (melanophilin): Melanophilin
- Rab27a (RAB27A, member RAS oncogene family): Ras-related protein Rab-27A

Functions: protein transport
